metazachlor
Rattus norvegicus, Comparative Toxicogenomics Database, MeSH C521990

Metazachlor results in increased expression of mRNA:
- Cyp2b1, Cyp2b2, Cyp3a23-3a1, Ugt1a1, UGT1A6 (PMID 31465819)

Effects on cell and tissue processes:
- metazachlor results in increased DNA synthesis involved in DNA replication, in Liver (PMID 31465819)
- metazachlor results in increased DNA synthesis involved in DNA replication, in Liver, Hepatocytes, Cells, Cultured (PMID 31465819)
- NR1I3 gene mutant form inhibits the reaction [metazachlor results in increased DNA synthesis involved in DNA replication], in Liver, Hepatocytes, Cells, Cultured (PMID 31465819)
- metazachlor results in increased positive regulation of cell growth, in Liver, Hepatocytes (PMID 31465819)
- metazachlor results in increased positive regulation of organ growth, in Liver (PMID 31465819)
- metazachlor results in increased positive regulation of protein import into nucleus, in Liver (PMID 31465819)
- [metazachlor results in increased positive regulation of protein import into nucleus] which affects the localization of NR1I3 protein, in Liver (PMID 31465819)
